Organism: Saccharomyces cerevisiae S288C

Components:
PWP2 (Periodic tryptophan protein 2, UniProt P25635)
UTP18 (U3 small nucleolar RNA-associated protein 18, UniProt P40362)
UTP6 (U3 small nucleolar RNA-associated protein 6, UniProt Q02354)
UTP13 (U3 small nucleolar RNA-associated protein 13, UniProt Q05946)
UTP21 (U3 small nucleolar RNA-associated protein 21, UniProt Q06078)
DIP2 (U3 small nucleolar RNA-associated protein 12, UniProt Q12220)

Evidence: physical interaction evidence used in manual assertion (ECO:0000353); intact:EBI-16590891
References: PMID 27354316, PMID 27980088

Complex: UTP-B complex
Complex Portal accession: CPX-1410

Required for early co-transcriptional events in ribosome biogenesis, acting as an RNA chaperone to initiate ribosome assembly. May facilitate specific U3 snoRNA- 5'-external transcribed spacer (ETS) base-pairing with PWP2 bridging the interaction site. A sub-unit of the small subunit (SSU) processome, a 2.2 MDa ribonucleoprotein complex involved in the processing, assembly and maturation of nascent pre-ribosomal RNA to form the small ribosomal subunit. The SSU processome is a giant particle composed of numerous ribosome assembly factors, including the UTP-A (CPX-1409), UTP-B, UTP-C (CPX-772/CPX-771/CPX-773) and MPP10 (CPX-1893) complexes, the U3 small nucleolar ribonucleoprotein (snoRNP) and many individual proteins.

Gene Ontology: Pwp2p-containing subcomplex of 90S preribosome (GO:0034388); maturation of SSU-rRNA (GO:0030490); rRNA primary transcript binding (GO:0042134); snoRNA binding (GO:0030515); nucleolus (GO:0005730)